MNXR174591: Mg2+-ATPase

Reaction: 1-(9Z-octadecenoyl)-2-(9Z,12Z-octadecadienoyl)-sn-glycero-3-phospho-1D-myo-inositol (MNXM1369087) [side 1] + H(+) (MNXM1) [side 2] + ADP (MNXM40333) [side 2] + phosphate (MNXM9) [side 2] = 1-(9Z-octadecenoyl)-2-(9Z,12Z-octadecadienoyl)-sn-glycero-3-phospho-1D-myo-inositol (MNXM1369087) [side 2] + ATP (MNXM3) [side 2] + H2O (WATER) [side 2]
Mass and charge balanced. Transport between compartments.
Compounds:
- 1-(9Z-octadecenoyl)-2-(9Z,12Z-octadecadienoyl)-sn-glycero-3-phospho-1D-myo-inositol (MNXM1369087; slm:000018778), C45H80O13P, charge -1, SMILES CCCCC/C=C\C/C=C\CCCCCCCC(=O)O[C@H](COC(=O)CCCCCCC/C=C\CCCCCCCC)COP(=O)([O-])O[C@@H]1[C@H](O)[C@H](O)[C@@H](O)[C@H](O)[C@H]1O
- H(+) (MNXM1; mnx:PROTON), H, charge 1, SMILES [H+]
- ADP (MNXM40333; chebi:456216), C10H12N5O10P2, charge -3, SMILES NC1=NC=NC2=C1N=CN2[C@@H]1O[C@H](COP(=O)([O-])OP(=O)([O-])[O-])[C@@H](O)[C@H]1O
- phosphate (MNXM9; chebi:43474), HO4P, charge -2, SMILES [H]OP(=O)([O-])[O-]
- ATP (MNXM3; chebi:30616), C10H12N5O13P3, charge -4, SMILES NC1=NC=NC2=C1N=CN2[C@@H]1O[C@H](COP(=O)([O-])OP(=O)([O-])OP(=O)([O-])[O-])[C@@H](O)[C@H]1O
- H2O (WATER; mnx:WATER), H2O, charge 0, SMILES [H]O[H]
EC numbers: 3.6.3.1 (Transferred entry: 7.6.2.1)

The same reaction in each source database:
- ModelSEED rxn18264 (Mg2+-ATPase; 3.6.3.1-RXN.ce.metaexp.CPD-8327_CPD-8327; ATP phosphohydrolase (phospholipid-flipping); aminophospholipid-transporting ATPase; flippase; phospholipid-translocating ATPase): H2O [inside] + ATP [inside] + 1-(9Z-octadecenoyl)-2-(9Z,12Z-octadecadienoyl)-sn-glycero-3-phospho-(1'-myo-inositol) [inside] = ADP [inside] + Phosphate [inside] + H+ [inside] + 1-(9Z-octadecenoyl)-2-(9Z,12Z-octadecadienoyl)-sn-glycero-3-phospho-(1'-myo-inositol) [outside]
